Reaction: Glycerol + Caffeoyl-CoA <-> Coenzyme A + 2-O-Caffeoylglycerol (SABIO-RK)

Oryza sativa: Acyltransferases (EC 2.3.1), HCT4 (Q5SMM6). Source: Characterization of hydroxycinnamoyltransferase from rice and its application for biological synthesis of hydroxycinnamoyl glycerols (PMID 22285622).
  Glycerol + Caffeoyl-CoA => 2-O-Caffeoylglycerol + Coenzyme A; recombinant; pH 7.5, 37 °C; kcat/Km(Caffeoyl-CoA) 8e+04 M^-1 s^-1, concentration(Glycerol) 0.02, Km(Caffeoyl-CoA) 0.000102 ± 3.01e-05 M, concentration(unknown compound) 0.15 mg/ml, kcat 0.082 ± 0.016 s^-1, concentration(Caffeoyl-CoA) 1e-05 to 0.00015 M